alpha-Maltose
KEGG compound C00897
Also called: alpha-Malt sugar

Properties
  Formula: C12H22O11
  Exact mass: 342.1162
  Mol weight: 342.30

Reactions
  alpha-Maltose <=> beta-Maltose (R07319, EC 5.1.3.21)

Cross-references
  CAS: 4482-75-1
  PubChem: 4153
  ChEBI: 18167
  PDB-CCD: MAL[PDBj]
